Interactions of NIK wild-type and mutants
Expanding the Interactome of the Noncanonical NF-κB Signaling Pathway. Katharina L. Willmann, et al. J Proteome Res. 2016 Sep 2;15(9):2900-2909. PMC5295629, F4

Interactions of NIK wild-type and mutants. (A) Schematic depiction of the NIK protein indicating the domains and mutants relevant to this study. (B) Interaction comparison of NIKwt, NIKG860R, NIKK29R/K430A, and NIKP565R. In the network, SH-tagged proteins and interactors are colored yellow and blue, respectively. Core interactors shared by all variants are represented within the red circle. (C) Venn diagram depicting the number of interactors that overlap between the different NIK variants. (D) Network depiction of NIK core interactors. NIK is indicated as a red circle. Edges in red and gray depict interactions identified in this study and interactions retrieved from the STRING database, respectively. Interactors colored in yellow, green, and red denote HSP90 complex members, ribosomal complex members, and SLC25 family members, respectively.

Possible Homo sapiens genes, matched automatically to the figure's text: MRPS7, DPM1, RRP12, TRAF3, PRPF19, MAZ, SEC16A, RHOT2, NFKB2, AKAP8, CTCF, VEZF1, HLA-A, HLA-B, LAS1L, SMC1A, RBM39, TRAF2, HLA-C, RPL24, RPL19, EMD, SLC25A12, NOP58, PGAM5, RPS6, TRIM28, SFXN4, RPL10, ACSL3, HNRNPM, MYBBP1A, SLC25A10, YME1L1, CALU, TECR, MCMBP, AIFM1, RPS12, DDX50, WDR6, RPN1, RPS19, KPNB1, PFKP, RCN1, FASN, SEC63, NUCLEOLIN, ZNF281, LBR, NOL9, MAGED2, SLC25A22, RBFOX2, MATR3, MOGS, NTPCR, NOM1, SLC25A11, DNAJA1, MSI1, SLC25A13, CDC37, HSP90AB2P, HSP90AA4P, HSP90AA1, GLUD1, PRKDC, RPL17, RPS9, RCN2, FKBP8, NOP56
Possible Mus musculus genes, matched automatically to the figure's text: Mrps7, Dpm1, Rrp12, Traf3, Prpf19, Maz, Sec16a, Rhot2, Nfkb2, Akap8, Ctcf, Vezf1, Las1l, Smc1a, Rbm39, Traf2, Rela, Rpl24, Rpl19, Emd, Slc25a12, Nop58, Pgam5, Rps6, Trim28, Sfxn4, Rpl10, Acsl3, Hnrnpm, Mybbp1a, Slc25a10, Yme1l1, Calu, Tecr, Mcmbp, Aifm1, Rps12, Ddx50, Wdr6, Rpn1, Rps19, Kpnb1, Pfkp, Rcn1, Fasn, Sec63, Nucleolin, Lbr, Nol9, Maged2, Slc25a22, Rbfox2, Matr3, Mogs, Ntpcr, Nom1, Slc25a11, Dnaja1, Msi1, Slc25a13, Cdc37, Hsp90aa1, Glud1, Prkdc, Rpl17, Rps9, Rcn2, Fkbp8, Nop56
